Target: CDON
Organism: Homo sapiens
Identifier: Q4KMG0
Protein name: Cell adhesion molecule-related/down-regulated by oncogenes

Regulation collected from pathway and interaction resources:
CDH2 (Cadherin-2) activates CDON [HPRD, SIGNOR; PMID 12634428, 20160094]
DHH (Desert hedgehog protein) acts on CDON [CellTalkDB, Cellinker, EMBRACE, Fantom5, HINT, Ramilowski2015, STRING, connectomeDB2020, iTALK; PMID 18698484, 20519495]
SHH (Sonic hedgehog protein) activates CDON [CellTalkDB, EMBRACE, Fantom5, HPMR, NetPath, Ramilowski2015, STRING, Wang, connectomeDB2020, iTALK; PMID 17086203, 16647304]
CDH15 (Cadherin-15) activates CDON [HPRD, SIGNOR; PMID 12634428]
IHH (Indian hedgehog protein) acts on CDON [CellTalkDB, Cellinker, EMBRACE, Fantom5, HINT, Ramilowski2015, STRING, connectomeDB2020, iTALK; PMID 20519495]
NTN3 (Netrin-3) activates CDON [CellTalkDB, Fantom5, HPMR, Ramilowski2015, STRING, Wang, connectomeDB2020, iTALK; PMID 15520228]
Signalling regulators without a cited paper, each acts on CDON: TBC1D24 [EMBRACE]
AR (Androgen receptor) regulates transcription of CDON [HTRIdb; PMID 20610535]
hsa-miR-181a-5p targets the mRNA of CDON [ncRDeathDB; PMID 25313246]
hsa-miR-181b-5p targets the mRNA of CDON [ncRDeathDB; PMID 25313246]
hsa-miR-181c targets the mRNA of CDON [ncRDeathDB; PMID 25313246]

Intercellular roles and location: adhesion, cell adhesion, cell surface, cell surface ligand, extracellular, intracellular, plasma membrane, plasma membrane transmembrane, receptor, receptor regulator, transmembrane, transmembrane predicted
NetPath pathways: Hedgehog